A human gene variant entry

Variations
  mutations; OmimVar: 188540

Networks
  TRH-TSH-TH signaling (nt06322)

Diseases
  Congenital nongoitrous hypothyroidism (CHNG) (H00250)

The variant described above: TSHB mutation
KEGG variant 7252v1, Homo sapiens
Type: Loss of function
Gene: TSHB  thyrotropin subunit beta isoform 1 precursor

References
  Hayashizaki Y et al. Thyroid-stimulating hormone (TSH) deficiency caused by a single base substitution in the CAGYC region of the beta-subunit. EMBO J 8:2291-6 (1989) PMID:2792087
  Dacou-Voutetakis C et al. Familial hypothyroidism caused by a nonsense mutation in the thyroid-stimulating hormone beta-subunit gene. Am J Hum Genet 46:988-93 (1990) PMID:1971148
  Vono-Toniolo J and Kopp P. Thyroglobulin gene mutations and other genetic defects associated with congenital hypothyroidism. Arq Bras Endocrinol Metabol 48:70-82 (2004) doi:10.1590/S0004-27302004000100009
  Muthukrishnan J et al. Central hypothyroidism. Indian J Pediatr 77:94-6 (2010) doi:10.1007/s12098-009-0248-1
  Nicholas AK et al. Molecular spectrum of TSHbeta subunit gene defects in central hypothyroidism in the UK and Ireland. Clin Endocrinol (Oxf) 86:410-418 (2017) doi:10.1111/cen.13149
